Trans-cinnamate biosynthesis in Phaseolus vulgaris (Kidney bean) (French bean)

Class: Phenylpropanoid metabolism

Sub-pathway: trans-cinnamate from L-phenylalanine
Step 1 of 1: Phenylalanine ammonia-lyase class 1, UniProt P07218, EC 4.3.1.24
  L-phenylalanine = (E)-cinnamate + NH4(+) [RHEA:21384]
  Location: Cytoplasm
  Function: This is a key enzyme of plant metabolism catalyzing the first reaction in the biosynthesis from L-phenylalanine of a wide variety of natural products based on the phenylpropane skeleton.
  Evidence for the pathway: curator inference
Step 1 of 1: Phenylalanine ammonia-lyase class 2, UniProt P19142, EC 4.3.1.24
  L-phenylalanine = (E)-cinnamate + NH4(+) [RHEA:21384]
  Location: Cytoplasm
  Evidence for the pathway: curator inference
Step 1 of 1: Phenylalanine ammonia-lyase class 3, UniProt P19143, EC 4.3.1.24
  L-phenylalanine = (E)-cinnamate + NH4(+) [RHEA:21384]
  Location: Cytoplasm
  Function: This is a key enzyme of plant metabolism catalyzing the first reaction in the biosynthesis from L-phenylalanine of a wide variety of natural products based on the phenylpropane skeleton.
  Evidence for the pathway: curator inference
